Pathway figure: Model for DAF-18 action
Paper: The PTEN tumor suppressor homolog in Caenorhabditis elegans regulates longevity and dauer formation in an insulin receptor-like signaling pathway. Valia T. Mihaylova, et al. Proc Natl Acad Sci U S A. 1999 Jun 22;96(13):7427-7432. PMC22102, F4
Automatic matches of the figure's words to Caenorhabditis elegans gene names (unchecked): daf-2, age-1, daf-18

Caption: Model for DAF-18 action. AGE-1 is the major signal transducer for the activated DAF-2 insulin receptor-like molecule in regulation of dauer development and lifespan. AGE-1 is predicted to produce PIP3, which negatively regulates lifespan and dauer-formation processes. DAF-18, the PTEN homolog, functions to dephosphorylate PIP3 and thus antagonizes the action of DAF-2 and AGE-1. DAF-18 may also be negatively regulated by DAF-2 (dashed line).
